Operon: yrzL->yrzB operon
Species: Bacillus subtilis 168
Database: SubtiWiki

Genes in order:
1. yrzL
2. yrrK (BSU_27390): putative RNase
3. yrzB (BSU_27380): unknown
